Organism: Saccharolobus islandicus (strain M.14.25 / Kamchatka #1) (Sulfolobus islandicus)

Member: 3-phosphoshikimate 1-carboxyvinyltransferase, gene aroA (M1425_1793), UniProt C3MXK4, EC 2.5.1.19
  3-phosphoshikimate + phosphoenolpyruvate => 5-O-(1-carboxyvinyl)-3-phosphoshikimate + phosphate [RHEA:21256]
  Location: Cytoplasm
  Function: Catalyzes the transfer of the enolpyruvyl moiety of phosphoenolpyruvate (PEP) to the 5-hydroxyl of shikimate-3-phosphate (S3P) to produce enolpyruvyl shikimate-3-phosphate and inorganic phosphate.
  Evidence for the pathway: by sequence model

Sub-pathway: chorismate from D-erythrose 4-phosphate and phosphoenolpyruvate
Step 4 of 7: Shikimate dehydrogenase (NADP(+)), gene aroE (M1425_1796), UniProt C3MXK7, EC 1.1.1.25
  shikimate + NADP(+) = 3-dehydroshikimate + NADPH + H(+) [RHEA:17737]
  Evidence for the pathway: by sequence model
Step 7 of 7: Chorismate synthase, gene aroC (M1425_1795), UniProt C3MXK6, EC 4.2.3.5
  5-O-(1-carboxyvinyl)-3-phosphoshikimate = chorismate + phosphate [RHEA:21020]
  Cofactors: FMNH2
  Function: Catalyzes the anti-1,4-elimination of the C-3 phosphate and the C-6 proR hydrogen from 5-enolpyruvylshikimate-3-phosphate (EPSP) to yield chorismate, which is the branch point compound that serves as the starting substrate for the three terminal pathways of aromatic amino acid biosynthesis. This reaction introduces a second double bond into the aromatic ring system.
  Evidence for the pathway: by sequence model

Pathway: chorismate biosynthesis (metabolic intermediate biosynthesis) in Saccharolobus islandicus (strain M.14.25 / Kamchatka #1) (Sulfolobus islandicus).
